L-glutamate degradation I

Organisms with evidence: Arabidopsis thaliana col, Halobacterium salinarum, Nicotiana tabacum, Peptoniphilus asaccharolyticus, Saccharomyces cerevisiae, Solanum tuberosum
Source: MetaCyc

Identifier: GLUTAMATE-DEG1-PWY
Synonyms: GDH shunt
Pathway class: L-glutamate Degradation
Expected taxonomic range: Eukaryota; Archaea; Bacteria
References: PMID 4147773, 8643469, 1975578, 3289795, 9112779

Summary:
In this pathway L-glutamate is deaminated by an NAD-linked dehydrogenase, forming ammonia and 2-oxoglutarate, which is then fed to the TCA cycle I (prokaryotic). The pathway is found in microbes and plants.

The deamination of L-glutamate is a key reaction not only in the degradation of L-glutamate, but also in the degradation of several other amino acids. L-arginine, L-glutamine, L-histidine, and L-proline are all converted to L-glutamate during their catabolism [PMID 3289795].

The enzymes catalyzing the deamination of L-glutamate are the ubiquitous glutamate dehydrogenases (GDHs). GDHs catalyze a reversible reaction, and are involved in both the anabolic function of glutamate biosynthesis and the catabolic function of glutamate utilization, depending on the organism and the conditions. In some organisms, a single enzyme can catalyze both functions under different physiological conditions.

Most of the prokaryotic enzymes can use either NAD+ (EC 1.4.1.2) or NADP+ (EC 1.4.1.4) [PMID 4147773]. Although the NADP+-specific enzymes are capable of catalyzing a reversible reaction, they are believed to take part only in the anabolic reactions of glutamate biosynthesis, and thus included in L-glutamate biosynthesis III.

In yeast cells the amino group of glutamate and the amide group of glutamine are the source of nitrogen for all other macromolecules [PMID 1975578]. In order to provide ammonia for the synthesis of glutamine during growth on glutamate-yielding nitrogen sources, cells degrade glutamate into ammonia. The main pathway for Saccharomyces cerevisiae glutamate degradation is catalyzed by the NAD-dependent glutamate dehydrogenase encoded by GDH2 [PMID 1975578].

Plants have multiple forms of GDH enzymes. NAD(H)-specific enzymes are localized in the mitochondria, while NADP(H)-specific enzymes are associated with the chloroplasts [PMID 9112779]. Under severe carbon shortage conditions, plants convert L-glutamate to 2-oxoglutarate via this pathway, also known as the GDH shunt. 2-oxoglutarate then enters the TCA cycle I (prokaryotic) and carbon metabolism. Plant mutants lacking this capability have inhibited growth, especially under stress when carbon metabolism is in intense demand [PMID 8643469]. The GDH shunt, together with the ammonia assimilation cycle (see superpathway of ammonia assimilation (plants)), play important role in the maintenance of carbon and nitrogen balance in plants. The GDH shunt is also thought to play a role in maintaining the internal glutamate concentration which is remarkably constant in Arabidopsis leaves.

some organisms posses a glutamate dehydrogenase that can utilize both NAD and NADP as a cofactor. these enzyme are described in the pathway L-glutamate degradation X.

Reactions in order:
1. L-glutamate + H2O + NAD+ <=> 2-oxoglutarate + ammonium + NADH + H+ (EC 1.4.1.2; GLUTAMATE-DEHYDROGENASE-RXN)
   enzyme: glutamate dehydrogenase (NAD-dependent), gene not recorded (protein glutamate dehydrogenase α subunit)
   enzyme: NAD-dependent glutamate dehydrogenase [Saccharomyces cerevisiae], encoded by GDH2 (YDL215C)
   enzyme: glutamate dehydrogenase (NAD-dependent), gene not recorded (protein NAD-glutamate dehydrogenase subunit); activated by L-arginine, L-threonine, L-serine, L-lysine, L-histidine, L-methionine, L-asparagine, glycine, L-tryptophan, L-cysteine, L-valine, L-glutamine, L-alanine, L-tyrosine, L-leucine, L-aspartate, L-phenylalanine, L-isoleucine; inhibited by oxaloacetate (noncompetitive), hydroxylamine (competitive), adipate (competitive), succinate (noncompetitive), NADP+ (noncompetitive), glutarate (competitive), L-glutamate (noncompetitive), NADH (competitive), fumarate (noncompetitive), 2-oxoglutarate, (S)-malate (noncompetitive)
   enzyme: glutamate dehydrogenase, gene not recorded (protein glutamate dehydrogenase subunit)
   enzyme: glutamate dehydrogenase (NAD-dependent) [Arabidopsis thaliana], encoded by GDH2 (At5g07440)
   enzyme: glutamate dehydrogenase (NAD-dependent) [Peptoniphilus asaccharolyticus], encoded by gdhA (P28997)
   enzyme: glutamate dehydrogenase [Halobacterium salinarum], encoded by gdhA
   enzyme: glutamate dehydrogenase [Arabidopsis thaliana], encoded by GDH1

Genes (3): GDH2, gdhA, GDH1
